Relations of Homo sapiens MKX-AS1 in Comparative Toxicogenomics Database, through Pathway Commons

MKX-AS1 is affected by propofol [PMID 35238236].